Organism: Homo sapiens
Type: enzyme
EC: 2.4.2.3
General function: Involved in transferase activity, transferring pentosyl groups
Specific function: Catalyzes the reversible phosphorylytic cleavage of uridine and deoxyuridine to uracil and ribose- or deoxyribose-1-phosphate. The produced molecules are then utilized as carbon and energy sources or in the rescue of pyrimidine bases for nucleotide synthesis.
Domains: PNP_UDP_1 (PF01048)

Reactions
reaction R01876 (experimental data)
reaction R08229 (experimental data)

Associated metabolites
Fluorouracil (PMID 16720348); Uridine; Phosphate; Uracil; Ribose 1-phosphate; 5-Fluorouridine

Pathways
Drug metabolism - other enzymes (map00983); Pyrimidine metabolism (map00240); UMP biosynthesis via salvage pathway

Gene Ontology
Biological process: pyrimidine nucleoside catabolic process; uridine metabolic process; nucleotide catabolic process; UMP salvage; pyrimidine nucleoside salvage; pyrimidine nucleobase metabolic process
Cellular component: cytosol
Component: cytoplasm; intracellular part; cell part
Function: uridine phosphorylase activity; catalytic activity; transferase activity; transferase activity, transferring glycosyl groups; transferase activity, transferring pentosyl groups
Molecular function: uridine phosphorylase activity
Process: nitrogen compound metabolic process; cellular nitrogen compound metabolic process; nucleobase, nucleoside, nucleotide and nucleic acid metabolic process; nucleobase, nucleoside and nucleotide metabolic process; metabolic process; nucleoside phosphate metabolic process; nucleotide metabolic process; nucleotide catabolic process; nucleoside metabolic process

References
PMID 15489334, PMID 7488099

Protein: Uridine phosphorylase 1 (gene UPP1, UniProt Q16831, HMDBP06423, locus 7p12.3); also called UPase 1, UrdPase 1